T0901317
Danio rerio, Comparative Toxicogenomics Database, MeSH C423915

T0901317 results in increased expression of mRNA:
- cyp20a1 (PMID 26853319)
